Regulon: CcmR regulon
Organism: Nostoc sp. PCC 7120
Source: RegPrecise 3
Regulator type: Transcription factor
Regulation mode: repressor
Size: 6 genes in 4 operons
Method: comparative genomics reconstruction; positions are relative to the first gene's start codon
Biological process: Carbon dioxide fixation
Regulator family: LysR
Regulator locus tag: all0862
Regulog: CcmR - Cyanobacteria

Regulated operons:
- ndhF3-ndhD3. Site: ATAGATTTTTGTCTAT at -245 (score 5.9). Genes: ndhF3 (alr4156): NADH dehydrogenase subunit F; ndhD3 (alr4157): NADH dehydrogenase subunit D.
- cupS. Site: ATAGTTTTAAAACTCT at 34 (score 4.4). Genes: cupS (alr1320): CO2 uptake transporter, small subunit.
- ccmR. Sites: ATAGATTTTTATCTAT at -285 (score 5.8); ATAGATTTTTATCTAT at -146 (score 5.8); CTAGTCTTATATCTAT at -72 (score 4.9). Genes: ccmR (all0862): Carbon assimilation transcriptional regulator, LysR family.
- sbtA-sbtB. Sites: ATAGAATTTTGGCTCT at -191 (score 4.6); ATAAATATTGATCTAT at -173 (score 4.8). Genes: sbtA (all2134): High-affinity, low-flux sodium dependent bicarbonate transporter; sbtB (all2133): Predicted membrane protein.
